Organism: Burkholderia
Source: RegPrecise 3
Regulator type: Transcription factor
Genomes: Burkholderia xenovorans LB400 (6 genes); Burkholderia vietnamiensis G4 (5 genes); Burkholderia phymatum STM815 (8 genes)
Most common sites: TTGGCATA-(3)-GTTGCGTT, GTTGAAAA-(3)-GTTGATCG, ATTGATTG-(3)-ATTGATCG, ATGGCACG-(3)-GTTGCATT, AATGATTG-(3)-AATGATCG, ATTGATCG-(3)-GTTGATTG

Regulated gene orthologs, most conserved first:
- PF02635 (probable GTP cyclohydrolase II/ATPase/Sulphur relay, DsrE/F-like protein): 3 of 3 genomes (Bxe_A1407, Bcep1808_6051, Bphy_4560)
- COG388 (Nitrilase/cyanide hydratase and apolipoprotein N-acyltransferase (EC 3.5.5.7)): 3 of 3 genomes (Bxe_A1408, Bcep1808_6052, Bphy_4561)
- COG2516 (Biotin synthase-related radical SAM domain protein): 3 of 3 genomes (Bxe_A1409, Bcep1808_6053, Bphy_4562)
- COG3153 (GCN5-related N-acetyltransferase): 3 of 3 genomes (Bxe_A1410, Bcep1808_6054, Bphy_4563)
- COG2144 (AIR synthase related protein/Selenophosphate synthetase-related): 3 of 3 genomes (Bxe_A1411, Bcep1808_6055, Bphy_4564)
- COG438 (RfaG) (Glycosyltransferase): 2 of 3 genomes (Bxe_A1412, Bphy_4565)
- Bphy_4566 (NAD/NADP transhydrogenase alpha subunit): 1 of 3 genomes (Bphy_4566)
- COG2072 (TrkA) (FAD dependent oxidoreductase): 1 of 3 genomes (Bphy_4567)

Regulog: YrdX - Burkholderia
Regulator family: GntR/MocR
